MNXR104046: RN0013

Reaction: Adrenochrome (MNXM1369372) = (R)-adrenaline (MNXM31772)
Not balanced or not checked.

The same reaction in each source database:
- BiGG RN0013C (RN0013): 5 H+ + Adrenochrome = Adrenaline
- VMH RN0013C: Adrenaline => 5 h + adrenochrome
